SynGO synapse annotation of NPTX1
Organism: Homo sapiens
Type: Gene Ontology causal activity model
Rationale: Fig.2: The extracellular domains of neuronal pentraxin receptor (NPR-ECD) and the secreted neuronal pentraxins NP1 and NARP (NP2) directly bind to GluA1-NTD Fig.3: NPR, NP1, and NARP binding enhances GluA1 function. 1/11/2017 Pim - The action of NP1 is not shown in synaptic setting but in HEK cells. The function of NP1 is inferred to also take place on synaptic AMPARs.. Experimental description: Mouse hippocampal neurons were prepared. 23/6/2017 Pim -All overexpression constructs are of human species: "The constructs encoding cDNAs of hNPR (HsCD00083063), hNP1 (HsCD00296108), and hNARP (HsCD00040444) were obtained from PlasmID (http://plasmid.med.harvard.edu/PLASMID/)." - Species of GluA1-NTD overexpressed protein is not mentioned.

Annotated activities:
1. activity of NPTX1 [PMID 27986928]
   part of: obsolete regulation of postsynaptic neurotransmitter receptor activity (occurs in glutamatergic synapse) [PMID 27986928]

Gene products: NPTX1